A mathematical model


Rules and equations
- d(P)/dt = {IPR_3_flux - V_p * P * k_p / (k_p + P) if time_enviroment <= 15; otherwise (-V_p) * P * k_p / (k_p + P)}
- d(c)/dt = J_flux - J_pump + J_leak
- d(h)/dt = (k_2^2 / (k_2^2 + c^2) - h) / tau_h
- J_flux = k_flux * mu * h * (b + (1 - b) * c / (k_1 + c))
- J_pump = gamma * c^2 / (k_gamma^2 + c^2)
- J_leak = beta
- mu = P^3 / (k_mu^3 + P^3)

Parameters
time_enviroment (time); P = 0; V_p = 0.08; k_p = 1; IPR_3_flux = 0.72; c = 0.3; k_flux = 3; b = 0.11; k_1 = 0.7; gamma = 1; k_gamma = 0.27; beta = 0.15
k_mu = 0.01; h = 1; k_2 = 0.7; tau_h = 0.2

This is Sneyd1995_CalciumWave_IP3diffusion (BioModels MODEL1006230107).

Publication: PMID 7611375

This a model from the article:
Intercellular calcium waves mediated by diffusion of inositol trisphosphate: a two-dimensional model.
Sneyd J, Wetton BT, Charles AC, Sanderson MJ. Am J Physiol 1995 Jun;268(6 Pt 1):C1537-45 7611375 ,
Abstract:
In response to mechanical stimulation of a single cell, airway epithelial cells in culture exhibit a wave of increased intracellular free Ca2+ concentration that spreads from cell to cell over a limited distance through the culture. We present a detailed analysis of the intercellular wave in a two-dimensional sheet of cells. The model is based on the hypothesis that the wave is the result of diffusion of inositol trisphosphate (IP3) from the stimulated cell. The two-dimensional model agrees well with experimental data and makes the following quantitative predictions: as the distance from the stimulated cells increases, 1) the intercellular delay increases exponentially, 2) the intracellular wave speed decreases exponentially, and 3) the arrival time increases exponentially. Furthermore, 4) a proportion of the cells at the periphery of the response will exhibit waves of decreased amplitude, 5) the intercellular membrane permeability to IP3 must be approximately 2 microns/s or greater, and 6) the ratio of the maximum concentration of IP3 in the stimulated cell to the Km of the IP3 receptor (with respect to IP3) must be approximately 300 or greater. These predictions constitute a rigorous test of the hypothesis that the intercellular Ca2+ waves are mediated by IP3 diffusion.
This model was taken from the CellML repository and automatically converted to SBML.
The original model was: Sneyd J, Wetton BT, Charles AC, Sanderson MJ. (1995) - version=1.0
The original CellML model was created by:
Wei Liu
The University of Auckland